microRNA: hsa-miR-6719-3p
Species: Homo sapiens
Database: miRTarBase
Content: experimentally tested microRNA to target interactions; genes are those of the organism named

Weak evidence from HITS-CLIP, PMID 19536157 (7):
LSAMP KCNJ6 GPR132 MTF2 UFL1 KCNS2 TMEM151B

Weak evidence from HITS-CLIP, PMID 22927820 (1):
- ZNF716 (zinc finger protein 716)

Weak evidence from HITS-CLIP, PMID 23313552 (4):
KMT2A, IRS2, PARP15, MTDH

Weak evidence from HITS-CLIP, PMID 23824327 (16):
PSD4, CAMK2N1, TRIM63, CAMK1D, PIGS, MFSD6, ONECUT1, C1orf87, HSPA12B, ITPKC, FBXO44, CADM2, HIP1, RALY, KLHL9, ADPRH

Weak evidence from HITS-CLIP, PMID 28735896 (1):
- NCKAP1 (NCK associated protein 1)

Weak evidence from PAR-CLIP, PMID 20371350 (4):
- FIGNL1 (fidgetin like 1)
- ZNF516 (zinc finger protein 516)
- SURF6 (surfeit 6)
- FEN1 (flap structure-specific endonuclease 1)

Weak evidence from PAR-CLIP, PMID 21572407 (4):
- AFG2A (AAA ATPase AFG2A)
- CHIC1 (cysteine rich hydrophobic domain 1)
- DYNLL2 (dynein light chain LC8-type 2)
- SELENOI (selenoprotein I)

Weak evidence from PAR-CLIP, PMID 22012620 (5):
- ANKRD42 (ankyrin repeat domain 42)
- CACUL1 (CDK2 associated cullin domain 1)
- EZR (ezrin)
- PARD6B (par-6 family cell polarity regulator beta)
- TMEM200C (transmembrane protein 200C)

Weak evidence from PAR-CLIP, PMID 22100165 (1):
KDM6A

Weak evidence from PAR-CLIP, PMID 23446348 (1):
RPS4X

Weak evidence from PAR-CLIP, PMID 23592263 (4):
PPP1R16B, DDX39B, ZNF776, CCNT1

Weak evidence from PAR-CLIP, PMID 26701625 (2):
MNT SETD1B

Weak evidence from PAR-CLIP, PMID 27292025 (6):
AGO2, CEP57, GINS2, RPS6KL1, SKA3, SUFU
